Osmoregulated periplasmic glucan (OPG) biosynthesis in Pseudomonas fluorescens (strain SBW25)

Class: Glycan metabolism

Member: Glucans biosynthesis protein D, gene opgD (PFLU_1207), UniProt C3KDR8
  Location: Periplasm
  Function: Probably involved in the control of the structural glucose backbone of osmoregulated periplasmic glucans (OPGs).
  Evidence for the pathway: by sequence model
Member: Glucans biosynthesis glucosyltransferase H, gene opgH (PFLU_0374), UniProt C3K816, EC 2.4.1.-
  Location: Cell inner membrane; Multi-pass membrane protein
  Function: Involved in the biosynthesis of osmoregulated periplasmic glucans (OPGs).
  Evidence for the pathway: by sequence model
